Pathway: fatty acid biosynthesis
Organism: Beutenbergia cavernae (strain ATCC BAA-8 / DSM 12333 / CCUG 43141 / JCM 11478 / NBRC 16432 / NCIMB 13614 / HKI 0122)

Class: Lipid metabolism

Member: Acyl carrier protein, gene acpP (Bcav_1805), UniProt C5C4T3
  Location: Cytoplasm
  Function: Carrier of the growing fatty acid chain in fatty acid biosynthesis.
  Evidence for the pathway: by sequence model
